Mtm1: innate immunity interactions
Curated in InnateDB. Organism: Mus musculus.

Mtm1 interacts with Irf8 (physical association; Mtm1 dna). chromatin immunoprecipitation array, macrophage, ascites, PMID 21731497